Relations of Homo sapiens KATNB1 in Comparative Toxicogenomics Database, through Pathway Commons

KATNB1 is affected by 2-methylcholine [PMID 21179406]; Copper [PMID 20971185, 31162603]; FR900359 [PMID 37730182]; Lactic Acid [PMID 30851411]; acrylamide [PMID 32763439]; aristolochic acid A [PMID 33212167]; benzo[a]pyrene [PMID 27901495]; bisphenol A [PMID 25181051, 30903817]; chelator [PMID 31162603]; cobalt dichloride [PMID 19376846]; cyclosporin A [PMID 20106945, 25562108, 27989131]; dicrotophos [PMID 28302478]; doxorubicin [PMID 29803840]; methyl methanesulfonate [PMID 23649840]; perfluorooctanoic acid [PMID 36326898]; sodium arsenite [PMID 29361514, 34032870]; sunitinib [PMID 31533062]; valproic acid [PMID 17963808, 23179753, 25979313, 28001369, 29154799].